FAT1 (FAT tumor suppressor homolog 1 (Drosophila))
Signalling relations curated in SPIKE. Organism: Homo sapiens.

Upstream: ATM regulates (effect not stated) FAT1 by phosphorylation [Matsuoka 2007, PMID 17525332]
Interacts with: HOMER3 [PMID 16979624]; HOMER1 [PMID 16979624]; ENAH [PMID 16979624]; CFTR (Y2H) [PMID 17145710]